2-methylhexanoyl-CoA + oxidized [electron-transfer flavoprotein] + H(+) = 2-methylhexenoyl-CoA + reduced [electron-transfer flavoprotein]
Rhea reaction RHEA:48272

Left side:
- 2-methylhexanoyl-CoA [2-methylhexanoyl-CoA(4−)]: CHEBI:90156; formula C28H44N7O17P3S, charge -4; SMILES CCCCC(C)C(=O)SCCNC(=O)CCNC(=O)[C@H](O)C(C)(C)COP(=O)([O-])OP(=O)([O-])OC[C@H]1O[C@@H](n2cnc3c(N)ncnc32)[C@H](O)[C@@H]1OP(=O)([O-])[O-]
- oxidized [electron-transfer flavoprotein]: GENERIC:10685; reactive part FAD (CHEBI:57692)
- H(+) [hydron]: CHEBI:15378; formula H, charge 1; SMILES [H+]
Right side:
- 2-methylhexenoyl-CoA [2-methylhexenoyl-CoA(4−)]: CHEBI:90157; formula C28H42N7O17P3S, charge -4; SMILES CCCC=C(C)C(=O)SCCNC(=O)CCNC(=O)[C@H](O)C(C)(C)COP(=O)([O-])OP(=O)([O-])OC[C@H]1O[C@@H](n2cnc3c(N)ncnc32)[C@H](O)[C@@H]1OP(=O)([O-])[O-]
- reduced [electron-transfer flavoprotein]: GENERIC:10686; reactive part FADH2 (CHEBI:58307)
Reaction SMILES (left to right): CCCCC(C)C(=O)SCCNC(=O)CCNC(=O)[C@H](O)C(C)(C)COP(=O)([O-])OP(=O)([O-])OC[C@H]1O[C@@H](N2C=NC3=C2N=CN=C3N)[C@H](O)[C@@H]1OP(=O)([O-])[O-].CC1=CC2=C(C=C1C)N(C[C@H](O)[C@H](O)[C@H](O)COP(=O)([O-])OP(=O)([O-])OC[C@H]1O[C@@H](N3C=NC4=C3N=CN=C4N)[C@H](O)[C@@H]1O)C1=NC(=O)[N-]C(=O)C1=N2.[H+]>>CCCC=C(C)C(=O)SCCNC(=O)CCNC(=O)[C@H](O)C(C)(C)COP(=O)([O-])OP(=O)([O-])OC[C@H]1O[C@@H](N2C=NC3=C2N=CN=C3N)[C@H](O)[C@@H]1OP(=O)([O-])[O-].CC1=CC2=C(C=C1C)N(C[C@H](O)[C@H](O)[C@H](O)COP(=O)([O-])OP(=O)([O-])OC[C@H]1O[C@@H](N3C=NC4=C3N=CN=C4N)[C@H](O)[C@@H]1O)C1=C(N2)C(=O)NC(=O)N1
Status: approved, chemically balanced.

Enzymes curated in Swiss-Prot (1 proteins, 1 organisms):
- Homo sapiens (Human): ACADSB, Short/branched chain specific acyl-CoA dehydrogenase, mitochondrial (P45954; physiological direction left-to-right; experimental; PMID:7698750)

Literature: PMID:7698750
